References for The Synthetic Alpha-Helical Ion-conducting Barrel (SAHIB) Family (TC 1.D.95)

Mahendran, K.R., A. Niitsu, L. Kong, A.R. Thomson, R.B. Sessions, D.N. Woolfson, and H. Bayley. (2017). A monodisperse transmembrane α-helical peptide barrel. Nat Chem 9: 411-419.